GNS (Homo sapiens): relations recorded in Comparative Toxicogenomics Database
Gene-to-gene relations here were derived automatically, often by joining two papers through a shared chemical. They need not mean that one gene acts on the other.

GNS controls consumption of heparan sulfate [PMID 3391615]; heparin [PMID 3391615]; keratan sulfate [PMID 3391615].
GNS has its expression controlled by FGF2 [PMID 37664457].
GNS has its state changed by OGA.
GNS is affected by 2-methylcholine [PMID 21179406]; 4,4'-sulfonyldiphenol [PMID 34186270]; Bisphenol B [PMID 34186270]; N(alpha)-methyl-L-tryptophan [PMID 31054353]; Resveratrol [PMID 23557933]; Selenium [PMID 19244175]; Yessotoxin [PMID 30679557]; all-trans-retinoic acid [PMID 16054129, 33167477]; aminoglutethimide [PMID 26102013]; benzo[a]pyrene [PMID 22316170, 27901495]; bisphenol A [PMID 29275510, 34186270, 34585602, 35479511, 37567409]; bisphenol F [PMID 34186270]; butanal [PMID 26079696]; cadmium atom [PMID 23369406]; cadmium dichloride [PMID 26220685]; carbamazepine [PMID 25979313]; coumestrol [PMID 19167446]; cyclosporin A [PMID 20106945]; enzyme inhibitor [PMID 23301498]; ethyl methanesulfonate [PMID 23649840]; formaldehyde [PMID 23649840]; methyl methanesulfonate [PMID 23649840]; nickel atom [PMID 23195993]; paracetamol [PMID 22230336]; picoxystrobin [PMID 33512557].
GNS is affected by sodium arsenite [PMID 20816728]; sunitinib [PMID 31533062]; tert-butyl hydroperoxide [PMID 15336504]; torkinib [PMID 30679557]; tunicamycin [PMID 22378314]; valproic acid [PMID 23179753, 25979313, 27188386, 28001369, 29154799].